A compound

[Properties]
Formula: C15H26N5O9P(C5H8O6PR)n(C5H8O6PR)n

[Reactions]
[tRNA(Ile2)]-cytidine34 + L-Lysine + ATP <=> this compound + AMP + Diphosphate + H2O (R09597, EC 6.3.4.19)

This compound is [tRNA(Ile2)]-lysidine34.
KEGG compound C19723

[Cross-references]
PubChem: 135626190
